MNXR205182: reaction in the MetaNetX namespace

Reaction: CMP + GM1b = CMP-N-acetyl-beta-neuraminate + Ganglioside GA1 (d18:1/12:0)
Not balanced or not checked.
Compounds:
- CMP (MNXM1103302; chebi:60377), C9H12N3O8P, charge -2, SMILES NC1=NC(=O)N([C@@H]2O[C@H](COP(=O)([O-])[O-])[C@@H](O)[C@H]2O)C=C1
- GM1b (MNXM1563995; vmhM:gm1b_hs), C56H95N3O31*, charge -1, SMILES [*]C(=O)N[C@@H](CO[C@@H]1O[C@H](CO)[C@@H](O[C@@H]2O[C@H](CO)[C@H](O[C@@H]3O[C@H](CO)[C@H](O)[C@H](O[C@@H]4O[C@H](CO)[C@H](O)[C@H](O[C@]5(C(=O)[O-])C[C@H](O)[C@@H](NC(C)=O)[C@H]([C@H](O)[C@H](O)CO)O5)[C@H]4O)[C@H]3NC(C)=O)[C@H](O)[C@H]2O)[C@H](O)[C@H]1O)[C@H](O)/C=C/CCCCCCCCCCCCC
- CMP-N-acetyl-beta-neuraminate (MNXM1103953; chebi:57812), C20H29N4O16P, charge -2, SMILES CC(=O)N[C@H]1[C@H]([C@H](O)[C@H](O)CO)O[C@](OP(=O)([O-])OC[C@H]2O[C@@H](N3C=CC(N)=NC3=O)[C@H](O)[C@@H]2O)(C(=O)[O-])C[C@@H]1O
- Ganglioside GA1 (d18:1/12:0) (MNXM1371859; hmdb:HMDB0004900), C56H102N2O23, charge 0, SMILES CCCCCCCCCCCCC/C=C/[C@@H](O)[C@H](CO[C@@H]1O[C@H](CO)[C@@H](O[C@@H]2O[C@H](CO)[C@H](O[C@@H]3O[C@H](CO)[C@H](O)[C@H](O[C@@H]4O[C@H](CO)[C@H](O)[C@H](O)[C@H]4O)[C@H]3NC(C)=O)[C@H](O)[C@H]2O)[C@H](O)C1O)NC(=O)CCCCCCCCCCC

The same reaction in each source database:
- VMH HMR_0817: CMP-N-acetyl-beta-neuraminate(2-) + gibberellin A1(1-) => h + CMP + GM1b
- VMH ST3GAL21g: gibberellin A1(1-) + CMP-N-acetyl-beta-neuraminate(2-) => h + CMP + GM1b
